Organism: Homo sapiens
Modification: dephosphorylation

Substrates and sites (the sources may list a subunit or partner of the modifying enzyme):
- BAD: Ser75 [DEPOD, SIGNOR; PMID 10195903]; Ser99 [DEPOD, SIGNOR; PMID 10195903]
- CACNA1H: Ser2137 [SIGNOR; PMID 38001892]
- DNM1L: Ser637 [DEPOD, SIGNOR; PMID 17721437, 18838687]
- DNM2: Ser764 [SIGNOR; PMID 20496096]
- ELK1: Ser383 [DEPOD; PMID 10329725]
- FLNA: Ser2152 [DEPOD, SIGNOR; PMID 16442073]
- GAD1: Thr91 [DEPOD; PMID 15147202, 7896780]
- GSK3B: Ser9 [DEPOD; PMID 19659461]
- JUN: Ser243 [DEPOD; PMID 17215518]
- MAPT: Ser199 [DEPOD; PMID 15959850, 16262633, 9660947]; Ser202 [DEPOD; PMID 15959850, 16262633, 9660947]; Thr205 [DEPOD; PMID 15959850, 16262633, 9660947]; Thr212 [DEPOD; PMID 15959850, 16262633, 9660947]; Ser214 [DEPOD; PMID 15959850, 16262633, 9660947]; Ser235 [DEPOD; PMID 15959850, 16262633, 9660947]; Ser262 [DEPOD; PMID 15959850, 16262633, 9660947]; Ser396 [DEPOD; PMID 15959850, 16262633, 9660947]; Ser404 [DEPOD; PMID 15959850, 16262633, 9660947]; Ser409 [DEPOD; PMID 15959850, 16262633, 9660947]
- NFATC2: Ser168 [SIGNOR; PMID 11030334]; Ser171 [SIGNOR; PMID 11030334]; Ser172 [SIGNOR; PMID 11030334]; Ser174 [SIGNOR; PMID 11030334]; Ser175 [SIGNOR; PMID 11030334]; Ser177 [SIGNOR; PMID 11030334]; Ser180 [SIGNOR; PMID 11030334]; Ser213 [SIGNOR; PMID 11030334]; Ser217 [SIGNOR; PMID 11030334]; Ser221 [SIGNOR; PMID 11030334]; Ser268 [SIGNOR; PMID 11030334]; Ser274 [SIGNOR; PMID 11030334]; Ser276 [SIGNOR; PMID 11030334]; Ser280 [SIGNOR; PMID 11030334]; Ser326 [SIGNOR; PMID 11030334]
- PPP1R1A: Ser67 [SIGNOR; PMID 11278334]

Enzyme: PPP3CA
Protein name: Protein phosphatase 3 catalytic subunit alpha